# ARSG, arylsulfatase G (Homo sapiens)

Lipid-related gene in the LIPID MAPS Proteome Database (LMP005434). Gene ID 22901. UniProt Q96EG1.

Synonyms: -
Alternate names: arylsulfatase G; ASG
Map Location: 17q24.2
EC Number: 3.1.6.-
Summary: The protein encoded by this gene belongs to the sulfatase enzyme family. Sulfatases hydrolyze sulfate esters from sulfated steroids, carbohydrates, proteoglycans, and glycolipids. They are involved in hormone biosynthesis, modulation of cell signaling, and degradation of macromolecules. This protein displays arylsulfatase activity at acidic pH, as is typical of lysosomal sulfatases, and has been shown to localize in the lysosomes. Alternatively spliced transcript variants have been found for this gene. [provided by RefSeq, Jun 2012]
Biophysicochemical Properties: Kinetic parameters: KM=4.2 mM for p-nitrocatechol sulfate ; Vmax=63.5 umol/min/mg enzyme toward p-nitrocatechol sulfate ; pH dependence: Optimum pH is 5.4. ; Temperature dependence: Most efficient at 45-50 degrees Celsius. ;
Cofactor: Name=Ca(2+); Xref=ChEBI
Enzyme Regulation: Inhibited by phosphate. The phosphate forms a covalent bond with the active site 3-oxoalanine.
Function: Displays arylsulfatase activity at acidic pH with pseudosubstrates, such as p-nitrocatechol sulfate and also, but with lower activity, p-nitrophenyl sulfate and 4- methylumbelliferyl sulfate.
Ptm: Glycosylated.
Ptm: N-glycosylated.
Ptm: The conversion to 3-oxoalanine (also known as C- formylglycine, FGly), of a serine or cysteine residue in prokaryotes and of a cysteine residue in eukaryotes, is critical for catalytic activity.
Similarity: Belongs to the sulfatase family.
Subcellular Location: Lysosome {ECO
Tissue Specificity: Widely expressed, with very low expression in brain, lung, heart and skeletal muscle.
KEGG pathways: Lysosome
Reactome pathways: Glycosphingolipid metabolism; Sphingolipid metabolism; The activation of arylsulfatases
GO function: arylsulfatase activity (IDA); metal ion binding (IEA)
GO process: cellular protein metabolic process (TAS); glycosphingolipid metabolic process (TAS); post-translational protein modification (TAS); small molecule metabolic process (TAS); sphingolipid metabolic process (TAS); sulfur compound metabolic process (IDA)
GO component: endoplasmic reticulum (IDA); endoplasmic reticulum lumen (TAS); extracellular space (IDA); lysosome (IDA)
Domains: Alkaline phosphatase-like, alpha/beta/alpha; Alkaline-phosphatase-like, core domain; Sulfatase; Sulfatase, conserved site